Methylcholanthrene (part 1 of 2)
Homo sapiens, Comparative Toxicogenomics Database, MeSH D008748

Methylcholanthrene results in increased expression of mRNA:
- NR0B2, NR1I3, UGT1A1, UGT1A10, UGT1A2, UGT1A3, UGT1A4, UGT1A5, UGT1A6, UGT1A7, UGT1A8, UGT1A9, UGT2B7 (PMID 19118567)
- CCNG2, FOXN4, HOXC10, ITPR1, MSMB, SORL1, SPRED1, SYCP2, TIPARP, CDC50A (PMID 20348232)
- BTG2, FDXR, HMOX1, PIM2, PLK3, PPM1D, TYMS (PMID 22100608)
- CCL2, CNST, GULP1, ID2, ID3, TBX3 (PMID 23397585)
- AREG, C3, CTSD, PGR, TFF1 (PMID 16257430)
- IL12A, IL18, IL1A, IL1B, IL6 (PMID 14993811)
- IER3, LGALS1, RHOC, TIMP1 (PMID 22579512)
- NEDD9, PLAU, SERPINE1, SOS1 (PMID 16619036)
- AKR1A1, AKR1C1 (PMID 9973208)
- ALDH3A1, PTGS2 (PMID 28601433)
- ABCB6 (PMID 22761424)
- ABCC4 (PMID 20395535)
- ABCG2 (PMID 20804740)
- AHRR (PMID 12655030)
- CYP1A1 (PMID 10799337)
- CYP1A2 (PMID 12107646)
- CYP1B1 (PMID 11502733)
- CYP3A5 (PMID 33408298)
- ESR1 (PMID 16489053)
- FCAR (PMID 21911031)
- MT2A (PMID 23994556)
- NCF1 (PMID 19559082)
- NQO1 (PMID 17253728)
- POLK (PMID 26651356)
- PON1 (PMID 15169886)

Methylcholanthrene results in decreased expression of mRNA:
- BCAS3, FHIT, GNMT, MAT1A, SMYD3, TRAPPC9 (PMID 22100608)
- ADH1B, ADH4, ADH6 (PMID 27055685)
- ESR1, RERG (PMID 20348232)
- ITGB5, KLF9 (PMID 23397585)
- NDC80, PAH (PMID 22579512)
- CYP2E1 (PMID 28673560)
- SULT1E1 (PMID 33811995)

Methylcholanthrene results in increased expression of protein:
- CDKN1A, CDKN1B (PMID 18022818)
- ABCC4 (PMID 20395535)
- ABCG2 (PMID 20804740)
- AHR (PMID 16137816)
- CYP1A1 (PMID 10872632)
- CYP1A2 (PMID 15769886)
- CYP1B1 (PMID 20093341)
- POLK (PMID 26651356)

Methylcholanthrene results in decreased expression of protein:
- CES1, CES2, CYP3A4 (PMID 10640517)
- AHR (PMID 20171196)
- CDH1 (PMID 16619036)
- CDK2 (PMID 18022818)

Methylcholanthrene results in increased activity of protein:
- AHR (PMID 16109480)
- CYP1A1 (PMID 15350676)
- CYP1A2 (PMID 19022236)
- ESR1 (PMID 16257430)
- PON1 (PMID 15169886)

Methylcholanthrene affects the localization of protein:
- AHR (PMID 21666223)
- SPTLC1 (PMID 16968971)

Methylcholanthrene binds to protein:
- AHR (PMID 1650214)
- ESR1 (PMID 16489053)

Methylcholanthrene results in increased localization of protein:
- AHR, ARNT (PMID 21756928)

Methylcholanthrene results in increased expression of:
- ABCG2 (PMID 23081912)

Methylcholanthrene results in increased expression of mRNA alternative form:
- ABCG2 (PMID 20804740)

Methylcholanthrene results in increased degradation of protein:
- AHR (PMID 16359657)

Methylcholanthrene results in increased mutagenesis of protein:
- CD59 (PMID 17045307)

Methylcholanthrene results in decreased activity of protein:
- CYP1A1 (PMID 21666223)

Methylcholanthrene results in increased activity of promoter:
- CYP1A1 (PMID 18502397)

Methylcholanthrene results in decreased phosphorylation of protein:
- PTK2 (PMID 16359657)

Interactions in context:
- ABCG2 5' UTR affects the susceptibility to Methylcholanthrene (PMID 20804740)
- AHR protein affects the reaction [Methylcholanthrene results in increased expression of ABCG2 mRNA] (PMID 20804740)
- Methylcholanthrene promotes the reaction [AHR protein binds to ABCG2 5' UTR] (PMID 20804740)
- Methylcholanthrene promotes the reaction [AHR protein binds to ACOX2 promoter] (PMID 20348232)
- Methylcholanthrene promotes the reaction [AHR protein binds to ACSL4 promoter] (PMID 20348232)
- Methylcholanthrene promotes the reaction [AHR protein binds to ADGRF1 promoter] (PMID 20348232)
- Methylcholanthrene promotes the reaction [AHR protein binds to ADRA2A promoter] (PMID 20348232)
- Methylcholanthrene promotes the reaction [AHR protein binds to AGR2 promoter] (PMID 20348232)
- [AHR gene mutant form binds to ARNT protein] which results in decreased susceptibility to Methylcholanthrene (PMID 24486526)
- AHR gene mutant form inhibits the reaction [Methylcholanthrene results in increased expression of CYP1A1 mRNA] (PMID 24486526)
- AHR protein affects the reaction [Methylcholanthrene results in increased expression of CYP3A5 mRNA] (PMID 33408298)
- AHR protein affects the reaction [Methylcholanthrene results in increased expression of MT2A mRNA] (PMID 23994556)
- AHR protein affects the susceptibility to [Methylcholanthrene results in increased expression of CYP1A1 mRNA] (PMID 20171196)
- AHR protein affects the susceptibility to [Methylcholanthrene results in increased expression of CYP1A2 mRNA] (PMID 20171196)
- AHR protein promotes the reaction [Methylcholanthrene results in increased activity of CYP1A1 protein] (PMID 2154949)
- AHR protein promotes the reaction [Methylcholanthrene results in increased expression of CYP1A1 mRNA] (PMID 11768231)
- AHR protein promotes the reaction [Methylcholanthrene results in increased expression of CYP1A1 protein] (PMID 16489053)
- AHR protein results in increased susceptibility to Methylcholanthrene (PMID 12825898)
- AHR results in increased susceptibility to Methylcholanthrene (PMID 20570779)
- alpha-naphthoflavone inhibits the reaction [Methylcholanthrene results in increased activity of AHR protein] (PMID 16359657)
- [chrysin co-treated with Methylcholanthrene] affects the activity of AHR protein (PMID 19286049)
- [Genistein co-treated with Methylcholanthrene] affects the activity of AHR protein (PMID 19286049)
- Methylcholanthrene binds to and results in increased activity of AHR protein (PMID 11768231, 15860653, 18022818)
- Methylcholanthrene binds to and results in increased activity of AHR protein polymorphism (PMID 15860653)
- [Methylcholanthrene co-treated with Oxygen deficiency] results in increased expression of AHR mRNA (PMID 33811995)
- [Methylcholanthrene co-treated with pirinixic acid] results in increased expression of AHR protein (PMID 16137816)
- Methylcholanthrene promotes the reaction [AHR protein binds to AKAP13 promoter] (PMID 20348232)
- Methylcholanthrene promotes the reaction [AHR protein binds to ANGPTL2 promoter] (PMID 20348232)
- Methylcholanthrene promotes the reaction [AHR protein binds to ANKRD13C promoter] (PMID 20348232)
- Methylcholanthrene promotes the reaction [AHR protein binds to ANKRD30B promoter] (PMID 20348232)
- Methylcholanthrene promotes the reaction [AHR protein binds to ARHGAP22 promoter] (PMID 20348232)
- Methylcholanthrene promotes the reaction [AHR protein binds to ARHGAP35 promoter] (PMID 20348232)
- Methylcholanthrene promotes the reaction [AHR protein binds to ARHGAP44 promoter] (PMID 20348232)
- Methylcholanthrene promotes the reaction [AHR protein binds to ARL3 promoter] (PMID 20348232)
- Methylcholanthrene promotes the reaction [AHR protein binds to ARMC12 promoter] (PMID 20348232)
- Methylcholanthrene promotes the reaction [[AHR protein binds to ARNT protein] which binds to CYP1A1 enhancer] (PMID 11768231)
- Methylcholanthrene promotes the reaction [[AHR protein binds to ARNT protein] which results in increased expression of CYP1A1 mRNA] (PMID 11768231)
- Methylcholanthrene promotes the reaction [AHR protein binds to BAMBI promoter] (PMID 20348232)
- Methylcholanthrene promotes the reaction [AHR protein binds to BBX promoter] (PMID 20348232)
- Methylcholanthrene promotes the reaction [AHR protein binds to BCL6 promoter] (PMID 20348232)
- Methylcholanthrene promotes the reaction [AHR protein binds to BPIFA2 promoter] (PMID 20348232)
- Methylcholanthrene promotes the reaction [AHR protein binds to BRCA1 protein] (PMID 18259752)
- Methylcholanthrene promotes the reaction [AHR protein binds to BRWD1-AS2 promoter] (PMID 20348232)
- Methylcholanthrene promotes the reaction [AHR protein binds to C16ORF74 promoter] (PMID 20348232)
- Methylcholanthrene promotes the reaction [AHR protein binds to C4ORF36 promoter] (PMID 20348232)
- Methylcholanthrene promotes the reaction [AHR protein binds to CA12 promoter] (PMID 20348232)
- Methylcholanthrene promotes the reaction [AHR protein binds to CA8 promoter] (PMID 20348232)
- Methylcholanthrene promotes the reaction [AHR protein binds to CACNA1B promoter] (PMID 20348232)
- Methylcholanthrene promotes the reaction [AHR protein binds to CALB2 promoter] (PMID 20348232)
- Methylcholanthrene promotes the reaction [AHR protein binds to CAST promoter] (PMID 20348232)
- Methylcholanthrene promotes the reaction [AHR protein binds to CCDC144NL promoter] (PMID 20348232)
- Methylcholanthrene promotes the reaction [AHR protein binds to CCDC57 promoter] (PMID 20348232)
- Methylcholanthrene promotes the reaction [AHR protein binds to CCDC6 promoter] (PMID 20348232)
- Methylcholanthrene promotes the reaction [AHR protein binds to CCN5 promoter] (PMID 20348232)
- Methylcholanthrene promotes the reaction [AHR protein binds to CCNG2 promoter] (PMID 20348232)
- Methylcholanthrene promotes the reaction [AHR protein binds to CD55 promoter] (PMID 20348232)
- Methylcholanthrene promotes the reaction [AHR protein binds to CEACAM3 promoter] (PMID 20348232)
- Methylcholanthrene promotes the reaction [AHR protein binds to CENPL promoter] (PMID 20348232)
- Methylcholanthrene promotes the reaction [AHR protein binds to CEP70 promoter] (PMID 20348232)
- Methylcholanthrene promotes the reaction [AHR protein binds to CFAP61 promoter] (PMID 20348232)
- Methylcholanthrene promotes the reaction [AHR protein binds to CHPT1 promoter] (PMID 20348232)
- Methylcholanthrene promotes the reaction [AHR protein binds to CHRDL2 promoter] (PMID 20348232)
- Methylcholanthrene promotes the reaction [AHR protein binds to CILK1 promoter] (PMID 20348232)
- Methylcholanthrene promotes the reaction [AHR protein binds to CISD1 promoter] (PMID 20348232)
- Methylcholanthrene promotes the reaction [AHR protein binds to CLDN17 promoter] (PMID 20348232)
- Methylcholanthrene promotes the reaction [AHR protein binds to CLK3 promoter] (PMID 20348232)
- Methylcholanthrene promotes the reaction [AHR protein binds to CLPSL2 promoter] (PMID 20348232)
- Methylcholanthrene promotes the reaction [AHR protein binds to COLCA1 promoter] (PMID 20348232)
- Methylcholanthrene promotes the reaction [AHR protein binds to COX4I1 promoter] (PMID 20348232)
- Methylcholanthrene promotes the reaction [AHR protein binds to CRKL promoter] (PMID 20348232)
- Methylcholanthrene promotes the reaction [AHR protein binds to CTNNA1 promoter] (PMID 20348232)
- Methylcholanthrene promotes the reaction [AHR protein binds to CUEDC1 promoter] (PMID 20348232)
- Methylcholanthrene promotes the reaction [AHR protein binds to CYB5B promoter] (PMID 20348232)
- Methylcholanthrene promotes the reaction [AHR protein binds to CYP1A1 promoter] (PMID 20348232)
- Methylcholanthrene promotes the reaction [AHR protein binds to CYP1B1 promoter] (PMID 20348232)
- Methylcholanthrene promotes the reaction [AHR protein binds to CYP2A7 promoter] (PMID 20348232)
- Methylcholanthrene promotes the reaction [AHR protein binds to DEGS1 promoter] (PMID 20348232)
- Methylcholanthrene promotes the reaction [AHR protein binds to DIAPH1 promoter] (PMID 20348232)
- Methylcholanthrene promotes the reaction [AHR protein binds to DTNA promoter] (PMID 20348232)
- Methylcholanthrene promotes the reaction [AHR protein binds to DUSP14 promoter] (PMID 20348232)
- Methylcholanthrene promotes the reaction [AHR protein binds to EHD3 promoter] (PMID 20348232)
- Methylcholanthrene promotes the reaction [AHR protein binds to EPS15 promoter] (PMID 20348232)
- Methylcholanthrene promotes the reaction [AHR protein binds to ERCC6 promoter] (PMID 20348232)
- Methylcholanthrene promotes the reaction [AHR protein binds to ESR1 promoter] (PMID 20348232)
- Methylcholanthrene promotes the reaction [AHR protein binds to EXOSC9 promoter] (PMID 20348232)
- Methylcholanthrene promotes the reaction [AHR protein binds to FOXN1 promoter] (PMID 20348232)
- Methylcholanthrene promotes the reaction [AHR protein binds to FOXN4 promoter] (PMID 20348232)
- Methylcholanthrene promotes the reaction [AHR protein binds to FREM2 promoter] (PMID 20348232)
- Methylcholanthrene promotes the reaction [AHR protein binds to GDPD4 promoter] (PMID 20348232)
- Methylcholanthrene promotes the reaction [AHR protein binds to GPHB5 promoter] (PMID 20348232)
- Methylcholanthrene promotes the reaction [AHR protein binds to GREB1 promoter] (PMID 20348232)
- Methylcholanthrene promotes the reaction [AHR protein binds to GRIK4 promoter] (PMID 20348232)
- Methylcholanthrene promotes the reaction [AHR protein binds to GSDMC promoter] (PMID 20348232)
- Methylcholanthrene promotes the reaction [AHR protein binds to H2BC1 promoter] (PMID 20348232)
- Methylcholanthrene promotes the reaction [AHR protein binds to H2BC21 promoter] (PMID 20348232)
- Methylcholanthrene promotes the reaction [AHR protein binds to HCRTR2 promoter] (PMID 20348232)
- Methylcholanthrene promotes the reaction [AHR protein binds to HDAC11 promoter] (PMID 20348232)
- Methylcholanthrene promotes the reaction [AHR protein binds to HOXC11 promoter] (PMID 20348232)
- Methylcholanthrene promotes the reaction [AHR protein binds to HSBP1 promoter] (PMID 20348232)
- Methylcholanthrene promotes the reaction [AHR protein binds to IDH2 promoter] (PMID 20348232)
- Methylcholanthrene promotes the reaction [AHR protein binds to IER3 promoter] (PMID 20348232)
- Methylcholanthrene promotes the reaction [AHR protein binds to IGFBPL1 promoter] (PMID 20348232)
- Methylcholanthrene promotes the reaction [AHR protein binds to INHBC promoter] (PMID 20348232)
- Methylcholanthrene promotes the reaction [AHR protein binds to IRF2BPL promoter] (PMID 20348232)
- Methylcholanthrene promotes the reaction [AHR protein binds to ISOC2 promoter] (PMID 20348232)
- Methylcholanthrene promotes the reaction [AHR protein binds to ITPR1 promoter] (PMID 20348232)
- Methylcholanthrene promotes the reaction [AHR protein binds to JPH1 promoter] (PMID 20348232)
- Methylcholanthrene promotes the reaction [AHR protein binds to KATNAL2 promoter] (PMID 20348232)
- Methylcholanthrene promotes the reaction [AHR protein binds to KCTD16 promoter] (PMID 20348232)
- Methylcholanthrene promotes the reaction [AHR protein binds to KCTD3 promoter] (PMID 20348232)
- Methylcholanthrene promotes the reaction [AHR protein binds to KIR2DL4 promoter] (PMID 20348232)
- Methylcholanthrene promotes the reaction [AHR protein binds to KLF9 promoter] (PMID 20348232)
- Methylcholanthrene promotes the reaction [AHR protein binds to KRT75 promoter] (PMID 20348232)
- Methylcholanthrene promotes the reaction [AHR protein binds to LGALS8 promoter] (PMID 20348232)
- Methylcholanthrene promotes the reaction [AHR protein binds to LGI1 promoter] (PMID 20348232)
- Methylcholanthrene promotes the reaction [AHR protein binds to LIF promoter] (PMID 20348232)
- Methylcholanthrene promotes the reaction [AHR protein binds to LIMA1 promoter] (PMID 20348232)
- Methylcholanthrene promotes the reaction [AHR protein binds to LINC00173 promoter] (PMID 20348232)
- Methylcholanthrene promotes the reaction [AHR protein binds to LRP11 promoter] (PMID 20348232)
- Methylcholanthrene promotes the reaction [AHR protein binds to LSM5 promoter] (PMID 20348232)
- Methylcholanthrene promotes the reaction [AHR protein binds to LY6E promoter] (PMID 20348232)
- Methylcholanthrene promotes the reaction [AHR protein binds to MAPKAP1 promoter] (PMID 20348232)
- Methylcholanthrene promotes the reaction [AHR protein binds to MBNL1 promoter] (PMID 20348232)
- Methylcholanthrene promotes the reaction [AHR protein binds to MED13L promoter] (PMID 20348232)
- Methylcholanthrene promotes the reaction [AHR protein binds to MESP1 promoter] (PMID 20348232)
- Methylcholanthrene promotes the reaction [AHR protein binds to MGST2 promoter] (PMID 20348232)
- Methylcholanthrene promotes the reaction [AHR protein binds to MIDEAS promoter] (PMID 20348232)
- Methylcholanthrene promotes the reaction [AHR protein binds to MLLT6 promoter] (PMID 20348232)
- Methylcholanthrene promotes the reaction [AHR protein binds to MLPH promoter] (PMID 20348232)
- Methylcholanthrene promotes the reaction [AHR protein binds to MPI promoter] (PMID 20348232)
- Methylcholanthrene promotes the reaction [AHR protein binds to MRTFB promoter] (PMID 20348232)
- Methylcholanthrene promotes the reaction [AHR protein binds to MS4A7 promoter] (PMID 20348232)
- Methylcholanthrene promotes the reaction [AHR protein binds to MSMB promoter] (PMID 20348232)
- Methylcholanthrene promotes the reaction [AHR protein binds to MTCL3 promoter] (PMID 20348232)
- Methylcholanthrene promotes the reaction [AHR protein binds to MYOF promoter] (PMID 20348232)
- Methylcholanthrene promotes the reaction [AHR protein binds to MYOM2 promoter] (PMID 20348232)
- Methylcholanthrene promotes the reaction [AHR protein binds to NBPF10 promoter] (PMID 20348232)
- Methylcholanthrene promotes the reaction [AHR protein binds to NBPF3 promoter] (PMID 20348232)
- Methylcholanthrene promotes the reaction [AHR protein binds to NDST1 promoter] (PMID 20348232)
- Methylcholanthrene promotes the reaction [AHR protein binds to NELFCD promoter] (PMID 20348232)
- Methylcholanthrene promotes the reaction [AHR protein binds to NFE2L2 promoter] (PMID 20348232)
- Methylcholanthrene promotes the reaction [AHR protein binds to NMRAL1 promoter] (PMID 20348232)
- Methylcholanthrene promotes the reaction [AHR protein binds to NXT2 promoter] (PMID 20348232)
- Methylcholanthrene promotes the reaction [AHR protein binds to OSBPL10 promoter] (PMID 20348232)
- Methylcholanthrene promotes the reaction [AHR protein binds to OTUB2 promoter] (PMID 20348232)
- Methylcholanthrene promotes the reaction [AHR protein binds to PAXBP1 promoter] (PMID 20348232)
- Methylcholanthrene promotes the reaction [AHR protein binds to PCOLCE2 promoter] (PMID 20348232)
- Methylcholanthrene promotes the reaction [AHR protein binds to PDCD4 promoter] (PMID 20348232)
- Methylcholanthrene promotes the reaction [AHR protein binds to PGCKA1 promoter] (PMID 20348232)
- Methylcholanthrene promotes the reaction [AHR protein binds to PHACTR1 promoter] (PMID 20348232)
- Methylcholanthrene promotes the reaction [AHR protein binds to PIGP promoter] (PMID 20348232)
- Methylcholanthrene promotes the reaction [AHR protein binds to PIK3R1 promoter] (PMID 20348232)
- Methylcholanthrene promotes the reaction [AHR protein binds to PLEKHA6 promoter] (PMID 20348232)
- Methylcholanthrene promotes the reaction [AHR protein binds to POGZ promoter] (PMID 20348232)
- Methylcholanthrene promotes the reaction [AHR protein binds to POTEB promoter] (PMID 20348232)
- Methylcholanthrene promotes the reaction [AHR protein binds to PPIAL4A promoter] (PMID 20348232)
- Methylcholanthrene promotes the reaction [AHR protein binds to PRKAB1 promoter] (PMID 20348232)
- Methylcholanthrene promotes the reaction [AHR protein binds to PRKAB2 promoter] (PMID 20348232)
- Methylcholanthrene promotes the reaction [AHR protein binds to PRPS1 promoter] (PMID 20348232)
- Methylcholanthrene promotes the reaction [AHR protein binds to PSG5 promoter] (PMID 20348232)
- Methylcholanthrene promotes the reaction [AHR protein binds to PSG9 promoter] (PMID 20348232)
- Methylcholanthrene promotes the reaction [AHR protein binds to PWWP3A promoter] (PMID 20348232)
- Methylcholanthrene promotes the reaction [AHR protein binds to RABL2A promoter] (PMID 20348232)
- Methylcholanthrene promotes the reaction [AHR protein binds to RALGAPA2 promoter] (PMID 20348232)
- Methylcholanthrene promotes the reaction [AHR protein binds to RANBP2 promoter] (PMID 20348232)
- Methylcholanthrene promotes the reaction [AHR protein binds to RBBP7 promoter] (PMID 20348232)
- Methylcholanthrene promotes the reaction [AHR protein binds to RBM24 promoter] (PMID 20348232)
